A glycan

Properties:
* Mass: 828.7
* Composition: (Fruf)4 (Glc)1

The glycan described above: (Fruf)4 (Glc)1
KEGG glycan G07075

Cross-references:
* CCSD
* GlyTouCan: G26581LB
